Pathway: tRNA-queuosine biosynthesis
Organism: Carboxydothermus hydrogenoformans (strain ATCC BAA-161 / DSM 6008 / Z-2901)

Class: tRNA modification

Member: S-adenosylmethionine:tRNA ribosyltransferase-isomerase, gene queA (CHY_1516), UniProt Q3ABY6, EC 2.4.99.17
  7-aminomethyl-7-carbaguanosine(34) in tRNA + S-adenosyl-L-methionine = epoxyqueuosine(34) in tRNA + adenine + L-methionine + 2 H(+) [RHEA:32155]
  Location: Cytoplasm
  Function: Transfers and isomerizes the ribose moiety from AdoMet to the 7-aminomethyl group of 7-deazaguanine (preQ1-tRNA) to give epoxyqueuosine (oQ-tRNA).
  Evidence for the pathway: by sequence model
